MNXR96074: Arsenate reversible transport via symport (periplasm)

Reaction: PMF (MNXM01) [side 1] + arsenate (MNXM1137656) [side 1] = PMF (MNXM01) [side 2] + arsenate (MNXM1137656) [side 2]
Mass and charge balanced. Transport between compartments.
Compounds:
- PMF (MNXM01; mnx:PMF), H, charge 1, SMILES [H+]
- arsenate (MNXM1137656; chebi:48597), HAsO4, charge -2, SMILES [H]O[As](=O)([O-])[O-]

The same reaction in each source database:
- BiGG ASO4rt2rpp (Arsenate reversible transport via symport (periplasm)): Arsenate [cytosol] + H+ [cytosol] = H+ [periplasm] + Arsenate [periplasm]
- MetaCyc TRANS-RXN0-550 (arsenate:proton symport): arsenate [outside] + H+ [outside] => H+ [inside] + arsenate [inside]
- Rhea 71827: arsenate(in) + H(+)(in) = arsenate(out) + H(+)(out)
- ModelSEED rxn13759 (Arsenite transp or ter; ARSt; Arsenite transporter; arsenate:proton symport): H+ [outside] + Arsenate [outside] = H+ [inside] + Arsenate [inside]
